# anaphase-promoting complex subunit 5
KEGG ortholog K03352
Symbol: APC5, ANAPC5

## Pathways
- Cell cycle (map04110)
- Cell cycle - yeast (map04111)
- Meiosis - yeast (map04113)
- Oocyte meiosis (map04114)
- Ubiquitin mediated proteolysis (map04120)
- IL-17 signaling pathway (map04657)
- Progesterone-mediated oocyte maturation (map04914)
- Human T-cell leukemia virus 1 infection (map05166)

## Functional classification
- KEGG Orthology (KO) > Brite Hierarchies > Protein families: genetic information processing > Ubiquitin system
- KEGG Orthology (KO) > Brite Hierarchies > Protein families: genetic information processing > Chromosome and associated proteins
- Ubiquitin system > Ubiquitin ligases (E3) > Multi subunit type E3 > APC/C > Other subunits
- Chromosome and associated proteins > Eukaryotic type > Sister chromatid separation proteins > APC/C complex

## Genes in model organisms
- Homo sapiens (human): ANAPC5
- Mus musculus (house mouse): Anapc5
- Drosophila melanogaster (fruit fly): ida
- Caenorhabditis elegans (nematode): such-1
- Saccharomyces cerevisiae (budding yeast): APC5
- Arabidopsis thaliana (thale cress): AT1G06590
- Rattus norvegicus (rat): Anapc5
- Danio rerio (zebrafish): anapc5
- Schizosaccharomyces pombe (fission yeast): apc5
- Oryza sativa japonica (Japanese rice): 4352845

## References
- Jin L et al. Mechanism of ubiquitin-chain formation by the human anaphase-promoting complex. Cell 133:653-65 (2008) doi:10.1016/j.cell.2008.04.012
- Yu H et al. Identification of a cullin homology region in a subunit of the anaphase-promoting complex. Science 279:1219-22 (1998) PMID:9469815
